MNXR117599: reaction in the MetaNetX namespace

Reaction: 5'-triphospho-guanosine-ribonucleotide-[tRNAHis] (MNXM1101874) + H(+) (MNXM1) + AMP (MNXM728294) = GTP (MNXM1103553) + a 5'-(5'-diphosphoadenosine)-(ribonucleoside)-[RNA] (MNXM726500)
Mass and charge balanced.

The same reaction in each source database:
- MetaCyc RXN-12504: 5'-(5'-diphosphoadenosine)-ribonucleotide-[tRNAHis] + GTP => 5'-triphospho-guanosine-ribonucleotide-[tRNAHis] + AMP + H+
